Organism: Homo sapiens
Category: Metabolite Pathway / Metabolic

Summary:
Gadoversetamide is a drug that is not metabolized by the human body as determined by current research and biotransformer analysis. Gadoversetamide passes through the liver and is then excreted from the body mainly through the kidney.

Proteins:
Solute carrier organic anion transporter family member 1B1 (SLCO1B1, Q9Y6L6)

Compounds and other labels in the diagram:
Gadoversetamide; Liver; Zoledronate

References:
PMID 29126136, PMID 10358072, PMID 10601278, PMID 10644574

Pathway: Zoledronate Drug Metabolism Pathway (SMP0145442, PW147111)